# Aplasia or hypoplasia of the breasts and/or nipples
KEGG disease H02811
Category: Congenital malformation

Aplasia or hypoplasia of the breasts and/or nipples (BNAH) is a rare condition. Several terms have been used to classify abnormal breast development including athelia, amazia, and amastia. BNAH is mostly part of syndromes including other congenital or ectodermal anomalies, such as limb-mammary syndrome, scalp-ear-nipple syndrome, or ectodermal dysplasias. Recently, it has been reported that mutations in PTPRF cause this disease. PTPRF encodes a receptor-type protein phosphatase that localizes to adherens junctions and may be involved in the regulation of epithelial cell-cell contacts, peptide growth factor signaling, and the canonical Wnt pathway.

Genes:
* PTPRF (protein tyrosine phosphatase receptor type F)

Pathways:
* IGSF CAM signaling (hsa04517)

Networks:
* IgSF CAM signaling (nt06546)

Classification:
* Human diseases in ICD-11 classification > 20 Developmental anomalies > Structural developmental anomalies primarily affecting one body system > Structural developmental anomalies of the breast > LB6Y  Other specified structural developmental anomalies of the breast
* Pathway-based classification of diseases > Cellular processes > nt06546  IgSF CAM signaling

Cross-references:
* ICD-11: LB6Y
* OMIM: 113700 616001

References:
* Ausavarat S et al. PTPRF is disrupted in a patient with syndromic amastia. BMC Med Genet 12:46 (2011) doi:10.1186/1471-2350-12-46
* Borck G et al. Homozygous truncating PTPRF mutation causes athelia. Hum Genet 133:1041-7 (2014) doi:10.1007/s00439-014-1445-1
